Text mining of the figure suggests these Homo sapiens genes: ELF2, SAMD9L, ELF1, EIF1, GIP

Caption: Thermodynamic description of the eIF2B catalytic cycle. (A) Thermodynamic description of the pathway of eIF2B-catalyzed recycling of eIF2-GDP to the TC and ribosome binding. Solid arrows indicate progression along the path, with steps labeled as follows: (I) displacement of eIF5 from eIF2-GDP by eIF2B, (II) eIF2B-promoted dissociation of GDP from eIF2, (III) binding of GTP to eIF2B-bound apo-eIF2, (IV) binding of Met-tRNAi to form the TC on eIF2B, and (V) displacement of eIF2B from the TC by eIF5. Dashed arrows represent steps off the main pathway. Red crosses mark steps that can be safely ignored because of either off rates being too slow on the time scale of translation or the equilibrium being shifted too far away from the product. Dissociation constants (KDs) are provided for each step and represent either experimentally determined values reported in the literature (black) or calculated (blue) or estimated (red) values based on thermodynamic coupling considerations (see ). The ratios of KDs and resulting equilibria for the relevant steps are shown in the table on the right. (B) Thermodynamic description of how phosphorylation blocks catalysis by inhibiting eIF2B-mediated nucleotide exchange. The color and overall scheme are identical to those presented in panel A. KDs affected by phosphorylation are underlined. Because the affinity of eIF2B for apo-eIF2(α-P) (reaction intermediate) is the same as that for eIF2(α-P)-GDP (substrate), the enzymatic driving force is removed and eIF2B has no effect on GDP dissociation. (C) Activation energies for nucleotide exchange on eIF2 when free, in the presence of eIF2B, and when phosphorylated.
Paper: eIF2B Mechanisms of Action and Regulation: A Thermodynamic View. Andrew M. Bogorad, et al. Biochemistry. ;57(9):1426-1435. PMC5840040, F3
Pathway figure: Thermodynamic description of the eIF2B catalytic cycle
